A compound

Properties:
* Formula: CO2R

Reactions:
* Acyl-CoA + Acetate <=> this compound + Acetyl-CoA (R00393, EC 2.8.3.8)

The compound described above: Fatty acid anion
KEGG compound C02403
Also called: Alkanate; Alkane acid

Comment:
* Generic compound in reaction hierarchy

Cross-references:
* PubChem: 5436
* ChEBI: 28868
